Impaired BRCA2 binding to PALB2

Organism: Homo sapiens
Source: Reactome R-HSA-9709603

This pathway describes BRCA2 missense mutations that affect the N-terminus of BRCA2 and impair the ability of BRCA2 to bind PALB2, which is a crucial step in homologous recombination repair (HRR) of DNA double-strand breaks (DSBs) (Xia et al. 2006).
References, PMID: 16793542

Parent pathway: Defective homologous recombination repair (HRR) due to BRCA2 loss of function

Steps:

(1) Defective recruitment of BRCA2 and RAD51 due to loss of BRCA2 function in PALB2 binding
Failed reaction: it does not take place, and no products form. Normal inputs: 3' overhanging ssDNA-DSBs:p-MRN:p-S1981,Ac-K3016-ATM:KAT5:BRCA1-C complex:EXO1,DNA2:BLM,WRN:p-S990,Ac-K1249-BRIP1:p-T309-RAD51:BRCA2 mutants (PALB2 binding):SEM1:BCDX2 complex [nucleoplasm] + RAD51AP1 [nucleoplasm] + Sister Chromatid [chromosome] + PALB2 [nucleoplasm]
The extreme N-terminus of BRCA2, involving amino acid residues 10-40, is necessary and sufficient for PALB2 binding (Xia et al. 2006). Several germline BRCA2 missense mutations identified in breast cancer patients map to this region and impair the ability of BRCA2 recombinant constructs that include the first 60 amino acids of BRCA2 to bind to PALB2:
BRCA2 G25R (severely diminished binding to PALB2, Xia et al. 2006)
BRCA2 W31R (complete loss of PALB2 binding, Xia et al. 2006)
BRCA2 W31C (complete loss of PALB2 binding, Xia et al. 2006)
Where:
  3' overhanging ssDNA-DSBs:p-MRN:p-S1981,Ac-K3016-ATM:KAT5:BRCA1-C complex:EXO1,DNA2:BLM,WRN:p-S990,Ac-K1249-BRIP1:p-T309-RAD51:BRCA2 mutants (PALB2 binding):SEM1:BCDX2 complex = complex of 3' overhanging ssDNA-DSBs:p-MRN:p-S1981,Ac-K3016-ATM:KAT5:BRCA1-C complex:EXO1,DNA2:BLM,WRN:p-S990,Ac-K1249-BRIP1:p-T309-RAD51:BRCA2 mutants (PALB2 binding):SEM1, BCDX2 complex
  3' overhanging ssDNA-DSBs:p-MRN:p-S1981,Ac-K3016-ATM:KAT5:BRCA1-C complex:EXO1,DNA2:BLM,WRN:p-S990,Ac-K1249-BRIP1:p-T309-RAD51:BRCA2 mutants (PALB2 binding):SEM1 = complex of p-S990,Ac-K1249-BRIP1, BRCA1-C complex, SEM1:BRCA2 mutants (PALB2 binding):p-T309-RAD51 complex, 3' overhanging ssDNA-DSBs:p-MRN:p-S1981,Ac-K3016-ATM:KAT5, EXO1,DNA2:BLM,WRN
  p-S990,Ac-K1249-BRIP1: with O-phospho-L-serine at 990, N6-acetyl-L-lysine at 1249
  BRCA1-C complex = complex of p-5S-BRCA1:p-2T-BARD1, p-S327,T847,T859-RBBP8 homotetramer
  p-5S-BRCA1:p-2T-BARD1 = any of p-S988,S1387,S1423,S1457,S1524-BRCA1:p-T714,T734-BARD1, K6PolyUb,p-5S-BRCA1:K6PolyUb,p-2T-BARD1
  p-S988,S1387,S1423,S1457,S1524-BRCA1:p-T714,T734-BARD1 = complex of p-T714,T734-BARD1, p-5S-BRCA1
  p-T714,T734-BARD1: with O-phospho-L-threonine at 714, O-phospho-L-threonine at 734
  p-5S-BRCA1: with O-phospho-L-serine at 988, O-phospho-L-serine at 1387, O-phospho-L-serine at 1423, O-phospho-L-serine at 1457, O-phospho-L-serine at 1524
  K6PolyUb,p-5S-BRCA1:K6PolyUb,p-2T-BARD1 = complex of K6PolyUb,p-T714,T734-BARD1, K6PolyUb,p-5S-BRCA1
  K6PolyUb,p-T714,T734-BARD1: with ubiquitinylated lysine, O-phospho-L-threonine at 714, O-phospho-L-threonine at 734
  K6PolyUb,p-5S-BRCA1: with O-phospho-L-serine at 988, O-phospho-L-serine at 1387, O-phospho-L-serine at 1423, O-phospho-L-serine at 1457, O-phospho-L-serine at 1524, ubiquitinylated lysine
  p-S327,T847,T859-RBBP8 homotetramer = complex of 4 p-S327,T847,T859-RBBP8
  p-S327,T847,T859-RBBP8: with O-phospho-L-serine at 327, O-phospho-L-threonine at 847, O-phospho-L-threonine at 859
  SEM1:BRCA2 mutants (PALB2 binding):p-T309-RAD51 complex = complex of BRCA2 mutants (PALB2 binding), 6 p-T309-RAD51
  BRCA2 mutants (PALB2 binding) = any of BRCA2 G25R, BRCA2 W31C, BRCA2 W31R, BRCA2 G25V
  p-T309-RAD51: with O-phospho-L-threonine at 309
  3' overhanging ssDNA-DSBs:p-MRN:p-S1981,Ac-K3016-ATM:KAT5 = complex of KAT5, 3' overhanging ssDNA-DSBs:p-MRN, p-S1981,Ac-K3016-ATM
  3' overhanging ssDNA-DSBs:p-MRN = complex of 3' overhanging DNA at resected DSB ends, p-MRN
  p-MRN = complex of MRE11A, p-S343-NBN, RAD50
  p-S343-NBN: with O-phospho-L-serine at 343
  p-S1981,Ac-K3016-ATM: with O-phospho-L-serine at 1981, N6-acetyl-L-lysine at 3016
  EXO1,DNA2:BLM,WRN = any of DNA2:BLM:TOP3A:RMI1:RMI2, EXO1:BLM,WRN, DNA2:WRN
  DNA2:BLM:TOP3A:RMI1:RMI2 = complex of dna2 endonuclease, BTRR complex
  BTRR complex = complex of BLM, RMI2, TOP3A, RMI1
  EXO1:BLM,WRN = complex of BLM,WRN, EXO1
  BLM,WRN = any of BLM, WRN
  DNA2:WRN = complex of dna2 endonuclease, WRN
  BCDX2 complex = complex of RAD51D, XRCC2, RAD51C, RAD51B
References, PMID: 16793542

Participating genes (24): ATM, BARD1, BLM, BRCA1, BRCA2, BRIP1, DNA2, EXO1, KAT5, MRE11, NBN, PALB2, RAD50, RAD51, RAD51AP1, RAD51B, RAD51C, RAD51D, RBBP8, RMI1, RMI2, TOP3A, WRN, XRCC2